2',4'-dihydroxy-6'-methoxy-3',5'-dimethylchalcone
Homo sapiens, Comparative Toxicogenomics Database, MeSH C501649

2',4'-dihydroxy-6'-methoxy-3',5'-dimethylchalcone results in increased expression of protein:
- BAX, CCNB1, CDC25C, CDK1, CYCS, SQSTM1 (PMID 38521250)

2',4'-dihydroxy-6'-methoxy-3',5'-dimethylchalcone results in decreased phosphorylation of protein:
- AKT1, MTOR, PIK3R1 (PMID 38521250)

2',4'-dihydroxy-6'-methoxy-3',5'-dimethylchalcone results in decreased expression of protein:
- BCL2, CDKN1A, CDKN1B (PMID 38521250)

2',4'-dihydroxy-6'-methoxy-3',5'-dimethylchalcone results in increased cleavage of protein:
- CASP3, CASP9, PARP1 (PMID 38521250)

Interactions in context:
- Acetylcysteine inhibits the reaction [2',4'-dihydroxy-6'-methoxy-3',5'-dimethylchalcone results in decreased phosphorylation of AKT1 protein] (PMID 38521250)
- Acetylcysteine inhibits the reaction [2',4'-dihydroxy-6'-methoxy-3',5'-dimethylchalcone results in increased cleavage of CASP3 protein] (PMID 38521250)
- 2',4'-dihydroxy-6'-methoxy-3',5'-dimethylchalcone results in increased lipidation of and results in increased localization of MAP1LC3B protein (PMID 38521250)
- Acetylcysteine inhibits the reaction [2',4'-dihydroxy-6'-methoxy-3',5'-dimethylchalcone results in increased lipidation of and results in increased localization of MAP1LC3B protein] (PMID 38521250)
- Acetylcysteine inhibits the reaction [2',4'-dihydroxy-6'-methoxy-3',5'-dimethylchalcone results in decreased phosphorylation of MTOR protein] (PMID 38521250)
- Acetylcysteine inhibits the reaction [2',4'-dihydroxy-6'-methoxy-3',5'-dimethylchalcone results in increased cleavage of PARP1 protein] (PMID 38521250)
- Acetylcysteine inhibits the reaction [2',4'-dihydroxy-6'-methoxy-3',5'-dimethylchalcone results in decreased phosphorylation of PIK3R1 protein] (PMID 38521250)

Effects on cell and tissue processes:
- 2',4'-dihydroxy-6'-methoxy-3',5'-dimethylchalcone results in increased negative regulation of autophagy, in MDA-MB-231 Cells (PMID 38521250)
- 2',4'-dihydroxy-6'-methoxy-3',5'-dimethylchalcone results in increased negative regulation of cell population proliferation, in MDA-MB-231 Cells (PMID 38521250)
- 2',4'-dihydroxy-6'-methoxy-3',5'-dimethylchalcone results in increased negative regulation of G2/M transition of mitotic cell cycle, in MDA-MB-231 Cells (PMID 38521250)
- 2',4'-dihydroxy-6'-methoxy-3',5'-dimethylchalcone results in increased negative regulation of mitochondrial membrane potential, in MDA-MB-231 Cells (PMID 38521250)
- 2',4'-dihydroxy-6'-methoxy-3',5'-dimethylchalcone results in increased positive regulation of apoptotic process, in MDA-MB-231 Cells (PMID 38521250)
- [2',4'-dihydroxy-6'-methoxy-3',5'-dimethylchalcone results in increased positive regulation of reactive oxygen species biosynthetic process] which results in increased positive regulation of apoptotic process, in MDA-MB-231 Cells (PMID 38521250)
- Acetylcysteine inhibits the reaction [2',4'-dihydroxy-6'-methoxy-3',5'-dimethylchalcone results in increased positive regulation of apoptotic process], in MDA-MB-231 Cells (PMID 38521250)
- 2',4'-dihydroxy-6'-methoxy-3',5'-dimethylchalcone results in increased positive regulation of reactive oxygen species biosynthetic process, in MDA-MB-231 Cells (PMID 38521250)
- Acetylcysteine inhibits the reaction [2',4'-dihydroxy-6'-methoxy-3',5'-dimethylchalcone results in increased positive regulation of reactive oxygen species biosynthetic process], in MDA-MB-231 Cells (PMID 38521250)
